# Glycogen synthase-glycogenin complex, GYG1-GYS2 variant
Organism: Homo sapiens
Complex Portal accession: CPX-26492
Also called: GYG1-GYS2 complex,; GYS2-GYG1 complex
Assembly: Heterooctamer

Glycogen synthase complex which extends the oligosaccharide chain formed by homodimeric glycogenin (GYG) glycosyltransferase. GYG initiates glucose polymerization by catalyzing the formation of a short alpha (1,4)-glucosyl chain which it covalently attaches via auto-glucosylation to form a glucose 1-O-tyrosyl linkage to Tyr-195 This primer glucose chain of 8-12 residues is then further elongated by the GYG-GYS complex, successively adding alpha-1,4-linked glucose residues to the nonreducing end of the polysaccharide chain, using UDP-glucose as the sugar donor with the release of UDP after which, GYG and GYS dissociate.

Properties: GYS2 forms a dimer of dimers with two major interfaces, both a tetrameric and a dimeric regulatory interface. A molecule of GYG1 binds to each corner of the GYS1 homotetramer. The activity of GYS is regulated posttranslationally by two mechanisms: activation by the effector Glucose-6-phosphate and inhibition by reversible phosphorylation at its N and C termini. Phosphorylations of specific residues are sensed by different arginine clusters, locking the GYS2 tetramer in an inhibited state via intersubunit interactions. Glucose-6-phosphate promotes a conformational change by disrupting these interactions and increases the flexibility of GYS2, which then becomes catalytically competent when the sugar donor UDP-glucose binds.

Gene Ontology: alpha-1,4-glucan glucosyltransferase (UDP-glucose donor) activity (GO:0004373); glycogen biosynthetic process (GO:0005978); catalytic complex (GO:1902494)

Components:
- GYG1 (Glycogenin-1, UniProt P46976), 4 copies
- GYS2 (Glycogen [starch] synthase, liver, UniProt P54840), 4 copies

EC: 2.4.1.11
Rhea reactions: RHEA:18549
Evidence: biological system reconstruction evidence based on paralogy evidence used in manual assertion (ECO:0005546)
References: PMID 33996916, PMID 35835870